microRNA: dme-miR-2c-3p
Species: Drosophila melanogaster
Database: miRTarBase
Content: experimentally tested microRNA to target interactions; genes are those of the organism named

Tested and not found to be a functional target (1):
- hid (head involution defective): GFP reporter assay, In situ hybridization, Luciferase reporter assay, qRT-PCR; PMID 15989958
